EC 1.10.3.2: laccase (BRENDA) (part 1 of 24)
Reaction: 4 benzenediol +
Synonyms: ATM, benzenediol oxygen oxidoreductase, benzenediol-oxygen oxidoreductase, benzenediol: oxygen oxidoreductase, benzenediol:O2 oxidoreductase, Benzenediol:oxygen oxidoreductase, blue laccase, blue multicopper oxidase, CcLCC6, CotA, CotA laccase, CotA-type laccase, DcLac1, DcLac2, Diphenol oxidase, EpoA, Ery4, Ery4 laccase, Hvo_B0205, LAC, Lac I, Lac II, Lac-3.5, Lac-4.8, LAC1, Lac2, Lac2a, LAC3, Lac4, LacA, Lacc, laccase, laccase 1, laccase 3, laccase A, Laccase allele OR, Laccase allele TS, laccase CueO, laccase POXA3b, laccase-2, laccase2, Lcc, lcc1, Lcc2, Lcc3, LccA, lccdelta, lccgamma, Ligninolytic phenoloxidase, MAL, McoP, MmPPO laccase, MmPPOA, More, multicopper oxidase, p-benzenediol:dioxygen oxidoreductase, p-diphenol dioxygen oxidoreductase, p-diphenol oxidase, p-diphenol: dioxygen oxidoreductase, p-diphenol:dioxygenoxidoreductase, p-diphenol:O2 oxidoreductase, p-diphenol:oxygen oxidoreductase, p-diphenol:oxygen-oxidoreductase, PCL, phenol oxidase, polyphenol oxidase A, POXA1b, POXA1w, POXA2, POXA3 laccase, POXA3a, POXA3b, POXC, PpoA, SLAC, SN4LAC, spore coat A protein, spore coat protein A, SRL1, ThL, urishiol oxidase, urushiol oxidase, Wlac, yellow laccase
KEGG pathways: Biosynthesis of secondary metabolites; Porphyrin metabolism
MetaCyc pathways: firefly bioluminescence; gossypol biosynthesis; justicidin B biosynthesis; matairesinol biosynthesis; o-diquinones biosynthesis; sesamin biosynthesis

Protein in Trametes versicolor: studied in [Rogalski 1991, Rogalski 1990, Wrigley 1987, Salas 1995, Johannes 2000, Roy-Arcand 1991, Sulistyaningdyah 2004, Piontek 2002, Lorenzo 2005, Delanoy 2005, Kurniawati 2008, Mishra 2009, Erden 2009, Frasconi 2010, Sarika 2016, BRENDA reference 763986, Stanzione 2020]; recombinant enzyme [Brown 2002]; lac1 (Q96UT7) [Bertrand 2002, Madzak 2006]; laccase I expresseed in maize [Bailey 2004]; lcc1 (Q5IR80) [Necochea 2005]; isolated in Korea [Han 2005]; CVLG1 (O13456), lcc2 (O94222), LCC4 (Q12719), lcc1 (Q5IR80) (CVLG1 (O13456): precursor; lcc2 (O94222): precursor; LCC4 (Q12719): precursor) [Koschorreck 2008b]; recombinant [Guo 2008]; I6QS85 [Li 2014]; LCC2 (Q12718), lcc1 (Q5IR80) [Martinez-Morales 2015]; A0A144KZD6, A0A144KZF3, A0A144KZI7, A0A144KZJ7, A0A144KZK6 [Bertrand 2015]; LCC2 (Q12718) [Li 2021]
Reaction and mechanism in Trametes versicolor: 4 benzenediol + O2 = 4 benzosemiquinone + 2 H2O (two site ping-pong bi-bi mechanism) [Piontek 2002]
Natural substrates and products in Trametes versicolor: the enzyme is involved in bioremdiation [Necochea 2005]; 4 catechol + O2 -> 4 1,2-benzoquinone + 2 H2O [Frasconi 2010]
Substrates and products in Trametes versicolor: 4 syringic acid + O2 -> 4 4-carboxy-2,6-dimethoxyphenoxyl + 2 H2O [Rogalski 1991, Salas 1995]; ferulic acid + O2 -> 3-(4-hydroxy-3-oxo-cyclohexa-1,5-dienyl)-acrylic acid + H2O [Rogalski 1991, Salas 1995]; sinapic acid + O2 -> 3-(3,5-dimethoxy-4-oxo-cyclohexa-1,5-dienyl)-acrylic acid + H2O [Rogalski 1991, Salas 1995]; vanillic acid + O2 -> 4-carboxy-2-methoxycyclohexa-2,4-dienone + H2O [Rogalski 1991]; 2,2'-azinobis(3-ethylbenzothiazoline-6-sulfonic acid) + O2 -> ? [Brown 2002, Lorenzo 2005, Delanoy 2005, Han 2005, Madzak 2006]; study on assays and conditions [Johannes 2000]; degradation of polychlorinated phenols and guaiacols [Roy-Arcand 1991]; 2,2'-azinobis(3-ethylbenzothiazoline-6-sulfonic acid) + O2 -> ? + H2O (44% of the activity with phenol) [Sulistyaningdyah 2004]; 2,4-dichlorophenol + 4-aminoantipyrine + O2 -> ? + H2O (93% of the activity with phenol) [Sulistyaningdyah 2004]; 2,6-dichlorophenol + 4-aminoantipyrine + O2 -> ? + H2O (258% of the activity with phenol) [Sulistyaningdyah 2004]; 2,6-dimethoxyphenol + 4-aminoantipyrine + O2 -> ? + H2O (159% of the activity with phenol) [Sulistyaningdyah 2004]; 4-aminoantipyrine + phenol + O2 -> ? + H2O [Sulistyaningdyah 2004]; caffeic acid + 4-aminoantipyrine + O2 -> ? + H2O (39% of the activity with phenol) [Sulistyaningdyah 2004]; catechol + 4-aminoantipyrine + O2 -> ? + H2O (176% of the activity with phenol) [Sulistyaningdyah 2004]; diethylaniline + 4-aminoantipyrine + O2 -> ? + H2O (103% of the activity with phenol) [Sulistyaningdyah 2004]; dimethylaniline + 4-aminoantipyrine + O2 -> ? + H2O (165% of the activity with phenol) [Sulistyaningdyah 2004]; guaiacol + 4-aminoantipyrine + O2 -> ? + H2O (61% of the activity with phenol) [Sulistyaningdyah 2004]; hydrocaffeic acid + 4-aminoantipyrine + O2 -> ? + H2O (185% of the activity with phenol) [Sulistyaningdyah 2004]; hydroquinone + 4-aminoantipyrine + O2 -> ? + H2O (89% of the activity with phenol) [Sulistyaningdyah 2004]; m-chlorophenol + 4-aminoantipyrine + O2 -> ? + H2O (50% of the activity with phenol) [Sulistyaningdyah 2004]; N,N-dimethyl-p-phenylenediamine + 4-aminoantipyrine + O2 -> ? + H2O (377% of the activity with phenol) [Sulistyaningdyah 2004]; N-ethyl-N-(2-hydroxy-3-sulfopropyl)-3-methylaniline + 4-aminoantipyrine + O2 -> ? + H2O (198% of the activity with phenol) [Sulistyaningdyah 2004]; o-chlorophenol + 4-aminoantipyrine + O2 -> ? + H2O (150% of the activity with phenol) [Sulistyaningdyah 2004]
Substrates and products in Trametes versicolor: o-cresol + 4-aminoantipyrine + O2 -> ? + H2O (39% of the activity with phenol) [Sulistyaningdyah 2004]; p-hydroxybenzoic acid + 4-aminoantipyrine + O2 -> ? + H2O (3% of the activity with phenol) [Sulistyaningdyah 2004]; p-toluidine + 4-aminoantipyrine + O2 -> ? + H2O (51% of the activity with phenol) [Sulistyaningdyah 2004]; pyrogallol + 4-aminoantipyrine + O2 -> ? + H2O (10% of the activity with phenol) [Sulistyaningdyah 2004]; resorcinol + 4-aminoantipyrine + O2 -> ? + H2O (73% of the activity with phenol) [Sulistyaningdyah 2004]; 2,6-dimethoxyphenol + O2 -> 3,3',5,5'-tetramethoxy-4-diphenoquinone + H2O [Lorenzo 2005, Madzak 2006]; syringaldazine + O2 -> ? (prefrred substrate) [Lorenzo 2005]; 2,5-xylidine + O2 -> ? (the enzyme also transforms the non-phenolic substrate at pH 5.0, native and recombinant enzymes, wild-type and mutant enzymes, overview) [Madzak 2006]; coniferyl alcohol + O2 -> ? (the enzyme transforms the non-phenolic substrate at pH 4.5 only when recombinantly expressed in the yeast Yarrowia lipolytica strain Po1t, overview) [Madzak 2006]; 2,2'-azino-bis(3-ethylbenzothiazoline-6-sulfonate) + O2 -> ? + H2O [Kurniawati 2008, Guo 2008]; purified recombinant laccase decolorizes more than 90% of Remazol Brilliant Blue R initially at 80 mg/l1 after 16 h at 45°C and pH 5 when 25 U laccase/ml is used. The purified recombinant laccase can efficiently decolorize Remazol Brilliant Blue R without additional redox mediators [Guo 2008]; 2,2'-azino-bis(3-ethylbenzthiazoline-6-sulfonic acid) + O2 -> ? [Mishra 2009, Frasconi 2010]; 2,2'-azino-bis(3-ethylbenzothiazoline-6-sulfonate) + O2 -> ? [Erden 2009]; guaiacol + O2 -> 6-methoxycyclohexa-2,4-dienone + H2O [Erden 2009]; (2,2,6,6-tetramethyl-piperidine-N-oxyl) radical + O2 -> ? [Frasconi 2010]; 4-hydroxy-3,5-dimethoxybenzaldehyde azine + O2 -> ? (i.e. syringaldazine) [Frasconi 2010]; dopamine + O2 -> ? [Frasconi 2010]; ferrocenemonocarboxylic acid + O2 -> ? [Frasconi 2010]; ferrocyanide + O2 -> ? [Frasconi 2010]; 2,2'-azino-bis-(3-ethylbenzthiazoline-6-sulfonic acid) + O2 -> ? [Li 2014, Bertrand 2015]; 2,6-dimethoxyphenol + O2 -> (not stated) [Sarika 2016]; 2,2-azino-bis-(3-ethylbenzthiazoline-6-sulfonic acid) + O2 -> ? [Martinez-Morales 2015]; 2,6-dimethoxyphenol + O2 -> ? [Martinez-Morales 2015, Bertrand 2015]; guaiacol + O2 -> ? [Martinez-Morales 2015, Bertrand 2015]; syringaldazine + O2 -> ? [Martinez-Morales 2015, Bertrand 2015]; tyrosine + O2 -> ? (the enzyme catalyzes oxidative cross-linking of tyrosine and potato patatin and lysozyme-derived peptides) [Li 2021]
Metals and ions in Trametes versicolor: copper electron paramagnetic resonance studies [Wrigley 1987]; copper [Sulistyaningdyah 2004]; copper (trinuclear and mononuclear copper center) [Piontek 2002]; Cu2+ (opper-containing enzyme) [Lorenzo 2005]; Cu2+ (a multicopper enzyme) [Necochea 2005]; Cu2+ (multi-copper-containing enzyme) [Delanoy 2005]; Cu2+ [Han 2005]; Cu2+ (coordination of Cu1 with His458) [Madzak 2006]; Al3+ (significantly enhances activity) [Li 2014]; Cu2+ (significantly enhances activity) [Li 2014]; copper (multicopper enzyme) [BRENDA reference 763986]
Inhibitors (-) in Trametes versicolor: study on inhibitors and inhibition [Johannes 2000]; Cd2+ (40% inhibition at 20 mM, almost complete inhibition at 80 mM) [Lorenzo 2005]; Citric acid [Lorenzo 2005]; Cu2+ (40% inhibition at 20 mM, almost complete inhibition at 80 mM) [Lorenzo 2005]; EDTA (slight inhibition) [Lorenzo 2005]; hydroxylammonium chloride [Lorenzo 2005]; malonic acid [Lorenzo 2005]; Mn2+ [Lorenzo 2005]; oxalic acid [Lorenzo 2005]; sulfamic acid [Lorenzo 2005]; Zn2+ [Lorenzo 2005]; chitosan (conjugated to the enzyme, with 81-93% laccase being conjugated, a moderate activity loss of 16-28% occurs in conjugation solution, a second severe activity loss of 63-78% occurs during a cycle of phase change consisting of precipitation, centrifugation and re-dissolution of the enzymechitosan conjugates, the chitosan molecular size has little effect, overview) [Delanoy 2005]; azide [Mishra 2009]; hydroxylamine [Mishra 2009]; Fe2+ [Li 2014]
Ki in Trametes versicolor: inhibition kinetics [Mishra 2009]; 0.18 mM for hydroxylamine [Mishra 2009]; 1.33 mM for azide [Mishra 2009]
KM in Trametes versicolor: 0.06 mM for vanillic acid (immobilized enzyme) [Rogalski 1991]; 0.13 mM for syringic acid [Rogalski 1991]; 0.28 mM for vanillic acid [Rogalski 1991]; 0.008 mM for syringaldazine (pH 4.5, 25°C) [Lorenzo 2005]; 0.026 mM for 2,6-dimethoxyphenol (pH 4.5, 25°C) [Lorenzo 2005]; 0.038 mM for 2,2'-azinobis(3-ethylbenzothiazoline-6-sulfonic acid) (pH 4.5, 25°C) [Lorenzo 2005]; 0.0423 mM for 2,2'-azinobis(3-ethylbenzothiazoline-6-sulfonic acid) (free enzyme) [Delanoy 2005]; 0.0452 mM for 2,2'-azinobis(3-ethylbenzothiazoline-6-sulfonic acid) (enzyme conjugated with chitosan of 505 kDa) [Delanoy 2005]; 0.0498 mM for 2,2'-azinobis(3-ethylbenzothiazoline-6-sulfonic acid) (enzyme conjugated with chitosan of 214 kDa) [Delanoy 2005]; 0.0852 mM for 2,2'-azinobis(3-ethylbenzothiazoline-6-sulfonic acid) (enzyme conjugated with chitosan of 432 kDa) [Delanoy 2005]; 0.095 mM for 2,2'-azinobis(3-ethylbenzothiazoline-6-sulfonic acid) (enzyme conjugated with chitosan of 131 kDa) [Delanoy 2005]; 0.0128 mM for 2,2'-azinobis(3-ethylbenzothiazoline-6-sulfonic acid) (pH 3.0, 50°C) [Han 2005]; 0.01 mM for 2,2'-azinobis(3-ethylbenzothiazoline-6-sulfonic acid) (pH 3.0, 30°C, recombinant mutant D206A) [Madzak 2006]; 0.016 mM for 2,2'-azinobis(3-ethylbenzothiazoline-6-sulfonic acid) (pH 3.0, 30°C, recombinant mutant D206N) [Madzak 2006]; 0.026 mM for 2,2'-azinobis(3-ethylbenzothiazoline-6-sulfonic acid) (pH 3.0, 30°C, recombinant mutant D206E) [Madzak 2006]; 0.05 mM for 2,2'-azinobis(3-ethylbenzothiazoline-6-sulfonic acid) (pH 3.0, 30°C, recombinant wild-type enzyme) [Madzak 2006]; 0.14 mM for 2,6-dimethoxyphenol (pH 3.4, 30°C, recombinant mutant D206A) [Madzak 2006]; 0.19 mM for 2,6-dimethoxyphenol (pH 3.4, 30°C, recombinant wild-type enzyme) [Madzak 2006]; 1.63 mM for 2,6-dimethoxyphenol (pH 3.4, 30°C, recombinant mutant D206N) [Madzak 2006]; 3.28 mM for 2,6-dimethoxyphenol (pH 3.4, 30°C, recombinant mutant D206E) [Madzak 2006]; kinetics [Mishra 2009]; 0.29 mM for 2,2'-azino-bis(3-ethyl-benzothiazoline-6-sulfonic acid) [Mishra 2009]; Michaelis-Menten steady-state kinetics, overview [Frasconi 2010]; 0.066 mM for 4-hydroxy-3,5-dimethoxybenzaldehyde azine (pH 5.0, 25°C) [Frasconi 2010]; 0.092 mM for ferrocenemonocarboxylic acid (pH 5.0, 25°C) [Frasconi 2010]; 0.13 mM for 2,2'-azino-bis(3-ethylbenzthiazoline-6-sulfonic acid) (pH 5.0, 25°C) [Frasconi 2010]; 0.83 mM for ferrocyanide (pH 5.0, 25°C) [Frasconi 2010]; 1.11 mM for catechol (pH 5.0, 25°C) [Frasconi 2010]; 2.1 mM for dopamine (pH 5.0, 25°C) [Frasconi 2010]
KM in Trametes versicolor: 0.43 mM for 2,2'-azino-bis-(3-ethylbenzthiazoline-6-sulfonic acid) (pH 4.5, 55°C) [Li 2014]; 10 mM for 2,6-dimethoxyphenol (pH 3.0, 23°C) [Martinez-Morales 2015]; 12 mM for 2,2-azino-bis-(3-ethylbenzthiazoline-6-sulfonic acid) (pH 3.0, 23°C) [Martinez-Morales 2015]; 15 mM for guaiacol (pH 5.0, 23°C) [Martinez-Morales 2015]; 17 mM for syringaldazine (pH 5.0, 23°C) [Martinez-Morales 2015]; 39 mM for syringaldazine (pH 5.0, 23°C) [Martinez-Morales 2015]; 45 mM for 2,2-azino-bis-(3-ethylbenzthiazoline-6-sulfonic acid) (pH 3.0, 23°C) [Martinez-Morales 2015]; 47 mM for 2,6-dimethoxyphenol (pH 3.0, 23°C) [Martinez-Morales 2015]; 0.01 mM for 2,2'-azino-bis-(3-ethylbenzthiazoline-6-sulfonic acid) (pH and temperature not specified in the publication) [Bertrand 2015]; 0.5 mM for 2,6-dimethoxyphenol (pH and temperature not specified in the publication) [Bertrand 2015]; 2.23 mM for guaiacol (pH and temperature not specified in the publication) [Bertrand 2015]; 3.77 mM for syringaldazine (pH and temperature not specified in the publication) [Bertrand 2015]
kcat in Trametes versicolor: 0.064 s-1 for 2,2'-azinobis(3-ethylbenzothiazoline-6-sulfonic acid) (enzyme conjugated with chitosan of 505 kDa) [Delanoy 2005]; 0.08 s-1 for 2,2'-azinobis(3-ethylbenzothiazoline-6-sulfonic acid) (enzyme conjugated with chitosan of 214 kDa) [Delanoy 2005]; 0.101 s-1 for 2,2'-azinobis(3-ethylbenzothiazoline-6-sulfonic acid) (enzyme conjugated with chitosan of 432 kDa) [Delanoy 2005]; 0.168 s-1 for 2,2'-azinobis(3-ethylbenzothiazoline-6-sulfonic acid) (enzyme conjugated with chitosan of 131 kDa) [Delanoy 2005]; 0.252 s-1 for 2,2'-azinobis(3-ethylbenzothiazoline-6-sulfonic acid) (free enzyme) [Delanoy 2005]; 0.29 s-1 for 2,6-dimethoxyphenol (pH 3.4, 30°C, recombinant mutant D206E) [Madzak 2006]; 0.42 s-1 for 2,6-dimethoxyphenol (pH 3.4, 30°C, recombinant mutant D206A) [Madzak 2006]; 0.51 s-1 for 2,6-dimethoxyphenol (pH 3.4, 30°C, recombinant wild-type enzyme) [Madzak 2006]; 0.66 s-1 for 2,6-dimethoxyphenol (pH 3.4, 30°C, recombinant mutant D206N) [Madzak 2006]; 1.3 s-1 for 2,2'-azinobis(3-ethylbenzothiazoline-6-sulfonic acid) (pH 3.0, 30°C, recombinant wild-type enzyme) [Madzak 2006]; 1.6 s-1 for 2,2'-azinobis(3-ethylbenzothiazoline-6-sulfonic acid) (pH 3.0, 30°C, recombinant mutant D206A) [Madzak 2006]; 3.3 s-1 for 2,2'-azinobis(3-ethylbenzothiazoline-6-sulfonic acid) (pH 3.0, 30°C, recombinant mutant D206E) [Madzak 2006]; 4.3 s-1 for 2,2'-azinobis(3-ethylbenzothiazoline-6-sulfonic acid) (pH 3.0, 30°C, recombinant mutant D206N) [Madzak 2006]; 77 s-1 for 4-hydroxy-3,5-dimethoxybenzaldehyde azine (pH 5.0, 25°C) [Frasconi 2010]; 83 s-1 for ferrocenemonocarboxylic acid (pH 5.0, 25°C) [Frasconi 2010]; 115 s-1 for catechol (pH 5.0, 25°C) [Frasconi 2010]; 130 s-1 for 2,2'-azino-bis(3-ethylbenzthiazoline-6-sulfonic acid) (pH 5.0, 25°C) [Frasconi 2010]; 186 s-1 for dopamine (pH 5.0, 25°C) [Frasconi 2010]; 215 s-1 for ferrocyanide (pH 5.0, 25°C) [Frasconi 2010]
kcat/KM in Trametes versicolor: 88 mM-1 s-1 for dopamine (pH 5.0, 25°C) [Frasconi 2010]; 103 mM-1 s-1 for catechol (pH 5.0, 25°C) [Frasconi 2010]; 259 mM-1 s-1 for ferrocyanide (pH 5.0, 25°C) [Frasconi 2010]; 956 mM-1 s-1 for ferrocenemonocarboxylic acid (pH 5.0, 25°C) [Frasconi 2010]; 1024 mM-1 s-1 for 2,2'-azino-bis(3-ethylbenzthiazoline-6-sulfonic acid) (pH 5.0, 25°C) [Frasconi 2010]; 1167 mM-1 s-1 for 4-hydroxy-3,5-dimethoxybenzaldehyde azine (pH 5.0, 25°C) [Frasconi 2010]
Specific activity in Trametes versicolor: depending on isozyme, substrate and pH [Rogalski 1991, Rogalski 1990]; relative activity of laccase in conjugation with chitosans of different molecular weights, overview [Delanoy 2005]; 91440 µmol/min/mg (purified enzyme) [Han 2005]; 454 µmol/min/mg [Guo 2008]; 28.8 µmol/min/mg (pH 4.5, 55°C, substrate: 2,2'-azino-bis-(3-ethylbenzthiazoline-6-sulfonic acid)) [Li 2014]
Function in Trametes versicolor: the laccase from Trametes versicolor is a high redox potential enzyme. Structure-function study, mass spectrometry, overview [Frasconi 2010]; physiological function (plant, bacterial, and insect laccases have a polymerizing role in nature, implicated in biosynthesis of lignin, melanin formation, and cuticle hardening, respectively. On the other hand, fungal laccases carry out both polymerizing (melanin synthesis and fruit body formation) as well as depolymerizing roles (lignin degradation)) [BRENDA reference 763986]
Localisation in Trametes versicolor: extracellular [Rogalski 1991, Rogalski 1990, Mishra 2009]; extracellular (the enzyme is secreted) [Han 2005]
Source tissue in Trametes versicolor: culture filtrate [Rogalski 1991]; culture in a medium containing groundnut shell and cyanobacterial bloom in a ratio of 9:1 dry weight basis in submerged fermentation at initial pH 5.0 and 28°C temperature [Mishra 2009]; fruit body [Erden 2009]; commercial preparation [Frasconi 2010]; mycelium [Martinez-Morales 2015]
Post-translational modification in Trametes versicolor: glycoprotein (sugar content 40%, N-linked glycans 25%) [Brown 2002]; glycoprotein [Salas 1995, Bertrand 2015]
Variants in Trametes versicolor: D206A (site-directed mutagenesis, the Asn mutation leads to a significant shift of pH optimum for activity with 2,6-dimethoxyphenol, the mutant shows several fold increased activity compared to the wild-type enzyme) [Madzak 2006]; D206E (site-directed mutagenesis, the Asn mutation leads to a significant shift of pH optimum for activity with 2,6-dimethoxyphenol, the mutant shows several fold increased activity compared to the wild-type enzyme) [Madzak 2006]; D206N (site-directed mutagenesis, the Asn mutation leads to a significant shift of pH optimum for activity with 2,6-dimethoxyphenol, the mutant shows several fold increased activity compared to the wild-type enzyme) [Madzak 2006]
Subunits in Trametes versicolor: monomer (1 * 85000, SDS-PAGE) [Brown 2002]; monomer (crystallization data) [Piontek 2002]; x * 65000 [Delanoy 2005]; monomer (1 * 97000, SDS-PAGE) [Han 2005]; x * 64000, SDS-PAGE [Guo 2008]; x * 58000, SDS-PAGE [Li 2014]; heterodimer (1 * 55400 + 1 * 66300, SDS-PAGE) [Martinez-Morales 2015]; x * 100000, SDS-PAGE [Bertrand 2015]
Molecular weight in Trametes versicolor: 85000 Da (1 * 85000, SDS-PAGE) [Brown 2002]; 96000-110000 Da (gel filtration) [Brown 2002]; 65000 Da (x * 65000) [Delanoy 2005]; 97000 Da (1 * 97000, SDS-PAGE) [Han 2005]; 64000 Da (x * 64000, SDS-PAGE) [Guo 2008]; 10000 Da (gel filtration) [Martinez-Morales 2015]; 60000 Da (gel filtration) [Martinez-Morales 2015]
pH optimum in Trametes versicolor: dependency on isozyme, substrate and organism [Rogalski 1991]; 3.5 (substrate sinapic acid) [Rogalski 1991]; 3.8-4.8 (depending on substrate and organism) [Rogalski 1991]; 4 (substrate ferulic acid) [Rogalski 1991]; 4 [Rogalski 1990]; 4.3 (immobilized enzyme) [Rogalski 1990]; 5.5 [Brown 2002]; 8 (assay at) [Sulistyaningdyah 2004]; 4.5 (assay at) [Lorenzo 2005]; 3 [Han 2005]; 3-3.4 (assay at, dependent on the substrate) [Madzak 2006]; 5 [Mishra 2009]; 4.5-5 (assay at) [Frasconi 2010]; 2 (substrate: 2,2'-azino-bis-(3-ethylbenzthiazoline-6-sulfonic acid)) [Li 2014]; 3 (substrate: 2,2-azino-bis-(3-ethylbenzthiazoline-6-sulfonic acid) or 2,6-dimethoxyphenol) [Martinez-Morales 2015]; 3 (substrate: 2,2-azino-bis-(3-ethylbenzthiazoline-6-sulfonix acid) or 2,6-dimethoxyphenol) [Martinez-Morales 2015]; 5 (substrate: guaiacol or syringaldazine) [Martinez-Morales 2015]; 3 (substrate: 2,2'-azino-bis-(3-ethylbenzthiazoline-6-sulfonic acid) or 2,6-dimethoxyphenol) [Bertrand 2015]; 3.5 (substrate: guaiacol) [Bertrand 2015]; 5.5 (substrate: syringaldazine) [Bertrand 2015]
pH range in Trametes versicolor: 3-7 (immobilized enzyme) [Rogalski 1990]; pH profiles of free and chitosan-conjugated enzyme [Delanoy 2005]; 3-6.5 (activity range) [Mishra 2009]
Temperature optimum in Trametes versicolor: 55 °C (both immobilized and native form) [Rogalski 1990]; 37 °C (assay at) [Sulistyaningdyah 2004]; 25 °C (assay at) [Lorenzo 2005, Frasconi 2010]; 50 °C [Han 2005]; 30 °C (assay at) [Madzak 2006]; 60 °C [Mishra 2009]; 50 °C (substrate: 2,2'-azino-bis-(3-ethylbenzthiazoline-6-sulfonic acid)) [Li 2014, Bertrand 2015]; 45 immobilized enzyme, substrate: 2,6-dimethoxyphenol [Sarika 2016]; 23 °C (assay at) [Martinez-Morales 2015]
Temperature range in Trametes versicolor: 30-80 °C (30°C: about 70% of maximal activity, 80°C: about 45% of maximal activity, substrate: 2,2'-azino-bis-(3-ethylbenzthiazoline-6-sulfonic acid)) [Li 2014]; 25-70 °C (25°C: about 75% of maximal activity, 70°C: about 55% of maximal activity) [Bertrand 2015]
pI in Trametes versicolor: 5.8 (Lcc2 is comprised of 5 individual isoforms with pI values ranging from 3.5 to 5.8) [Bertrand 2015]; 5.9 (Lcc2 is comprised of 5 individual isoforms with pI values ranging from 3.5 to 5.8) [Bertrand 2015]; 6 (Lcc2 is comprised of 5 individual isoforms with pI values ranging from 3.5 to 5.8) [Bertrand 2015]; 6.1 (Lcc2 is comprised of 5 individual isoforms with pI values ranging from 3.5 to 5.8) [Bertrand 2015]
pH stability in Trametes versicolor: 2.5-4 (purified enzyme, stable) [Han 2005]; 5 (moderately stable) [Kurniawati 2008]; 6-7 (very stable at pH between 6 and 7) [Kurniawati 2008]; 8 (moderately stable) [Kurniawati 2008]; 2-7 (6 h, 25°C, in the absence of the substrate, recombinant laccase is stable) [Li 2014]
Thermal stability in Trametes versicolor: 50 °C (purified enzyme, stable) [Han 2005]; 60 °C (1 h, loss of 40% activity, purified enzyme) [Han 2005]; 10-30 °C (at pH 6, the rate of inactivation increases as the temperature is elevated from 10 to 60°C, with good stability observed in the range of 10 to 30°C) [Kurniawati 2008]; 60 °C (pH 5.0, half-life is 74 min) [Mishra 2009]; 30-50 °C (2 h, stable) [Li 2014]; 60 °C (1 h, residual activity is more that 50%) [Li 2014]; 50 °C (after 20 min the enzyme loses 60% of its initial activity) [Bertrand 2015]
Stability in Trametes versicolor: freezing/thawing causes inactivation [Rogalski 1990]; activity and stability of laccase in conjugation with chitosan is reduced, overview [Delanoy 2005]; co-cross-linking method is superior to the other methods of immobilization in terms of operating stability. In co-cross-linking method of immobilization, laccase is mixed with bovine serum albumin as protein-based stabilizing agent and glutaraldehyde as crosslinking agent [Sarika 2016]
Storage in Trametes versicolor: 4°C, immobilized, 2 years, no loss of activity [Rogalski 1990]
Crystal structure in Trametes versicolor: complexed with 2,5-xylidine [Bertrand 2002]
Cloning in Trametes versicolor: gene lcc1 or lccalpha, DNA and amino acid sequence determination and analysis, phylogenetic analysis, expression of a soluble enzyme in Saccharomyces cerevisiae strain W303-1a [Necochea 2005]; expression of wild-type and mutant enzymes in Yarrowia lipolytica Po1t prototrophic strain [Madzak 2006]; cloned and expressed in Pichia pastoris [Koschorreck 2008b]; overexpression in Pichia pastoris [Li 2014]
Purification in Trametes versicolor: native enzyme 209fold from strain 951022 by ethanol precipitation, anion exchange and hydrophobic interaction chromatography, and gel filtration, to homogeneity [Han 2005]; recombinant enzyme [Guo 2008, Li 2014]
Renaturation in Trametes versicolor: purification and recovery of immobilized and extractable transgenic enzyme, treatment with copper for activation of apoenzyme and as purification step [Bailey 2004]
Application in Trametes versicolor: degradation (mineralization of organochlorine from toxic chlorophenols) [Roy-Arcand 1991]; degradation (enzyme shows dye-decolourizing activity against several anthraquinone dyes, azo dyes, polymeric dyes and others) [Sulistyaningdyah 2004]; environmental protection, potential application of waste water cyanobacterial bloom and dyeing effluent as a medium for laccase production by Coriolus versicolor strain MTCC138 [Mishra 2009]; analysis sensitive, rapid, and precise determination of phenols and their derivatives is important in environmental control and protection. An amperometric principle-based biosensor, employing immobilized laccase enzyme from Trametes versicolor, is developed for the detection of disubstituted methyl and methoxy phenols (industrial effluents). Evaluation of the influence of different enzyme immobilization techniques, on nylon membrane, on the performances of laccase-based Clark-type electrodes. The analytical properties and operating stabilities of the resulting biosensors are tested with different disubstituted methyl and methoxy derivatives of phenol substrates. Co-cross-linking method is superior to the other methods of immobilization in terms of sensitivity, limit of detection, response time, and operating stability. In co-cross-linking method of immobilization, laccase is mixed with bovine serum albumin as protein-based stabilizing agent and glutaraldehyde as crosslinking agent Trametes versicolor [Sarika 2016]; environmental protection sensitive, rapid, and precise determination of phenols and their derivatives is important in environmental control and protection. An amperometric principle-based biosensor, employing immobilized laccase enzyme from Trametes versicolor, is developed for the detection of disubstituted methyl and methoxy phenols (industrial effluents). Evaluation of the influence of different enzyme immobilization techniques, on nylon membrane, on the performances of laccase-based Clark-type electrodes. The analytical properties and operating stabilities of the resulting biosensors are tested with different disubstituted methyl and methoxy derivatives of phenol substrates. Co-cross-linking method is superior to the other methods of immobilization in terms of sensitivity, limit of detection, response time, and operating stability. In co-cross-linking method of immobilization, laccase is mixed with bovine serum albumin as protein-based stabilizing agent and glutaraldehyde as crosslinking agent Trametes versicolor [Sarika 2016]
Application in Trametes versicolor: environmental protection (the enzyme has potential for application in the treatment of contaminated water with low pH values and high phenolic content) [Martinez-Morales 2015]; industry (laccases can be considered as one of the most important biocatalyst which can be exploited for divergent industrial applications viz. paper pulp bleaching, fiber modification, dye decolorization, bioremediation as well as organic synthesis) [BRENDA reference 763986]; synthesis (the enzyme from Trametes versicolor synthesizes 1. polycatechol, a valuable polymer used as a chromatographic resin and in the formation of thin films for biosensors, 2. benzofuranones for medicinal chemistry, 3. poly allylamine with high antioxidant potential, 4. dyes used in hair dyeing, 5. benzoquinones used as intermediates in pharmaceuticals, 6. phenazine and phenoxazinone chromopheres for synthetic dyes) [BRENDA reference 763986]; degradation (bisphenol A degradation) [Stanzione 2020]
Names used in Trametes versicolor: laccase 1 [Necochea 2005]; lcc1 [Koschorreck 2008b, Martinez-Morales 2015]; Lcc2 [Koschorreck 2008b, Martinez-Morales 2015]; lccdelta [Koschorreck 2008b]; lccgamma [Koschorreck 2008b]; laccase [Erden 2009]; LccA [Li 2014]; p-diphenol:dioxygenoxidoreductase [Sarika 2016]; Lcc2 (Lcc2 is comprised of 5 individual isoforms with pI values ranging from 3.5 to 5.8) [Bertrand 2015]; LacTv [Li 2021]
Temperature Range [°C] in Trametes versicolor: 35 60 35°C: about 60% of maximal activity, 60°C: about 60% of maximal activity, immobilized enzyme, substrate: 2,6-dimethoxyphenol [Sarika 2016]
pH Optimum in Trametes versicolor: 6.8 immobilized enzyme, substrate: 2,6-dimethoxyphenol [Sarika 2016]
pH Range in Trametes versicolor: 6 7.5 pH 6.0: about 55% of maximal activity, pH 7.5: about 55% of maximal activity, immobilized enzyme, substrate: 2,6-dimethoxyphenol [Sarika 2016]

References:
[Rogalski 1991] Rogalski, J.; Wojtas-Wasilewska, M.; Apalovic, R.; Leonowicz, A. Affinity chromatography: a convenient method for purification of fungal lactases (1991), Biotechnol. Bioeng., 37, 770-777.
[Rogalski 1990] Rogalski, J.; Dawidowicz, A.L.; Leonowicz, A. Purification and immobilization of the inducible form of extracellular laccase of the fungus Trametes versicolor (1990), Acta Biotechnol., 10, 261-269.
[Wrigley 1987] Wrigley, S.K.; Gibson, J.F. Electron paramagnetic resonance studies of type 1 copper in type 2 depleted fungal laccase A (1987), Biochim. Biophys. Acta, 916, 259-264.
[Brown 2002] Brown, M.A.; Zhao, Z.; Grant Mauk, A. Expression and characterization of a recombinant multi-copper oxidase: laccase IV from Trametes versicolor (2002), Inorg. Chim. Acta, 331, 232-238.
[Salas 1995] Salas, C.; Lobos, S.; Larrain, J.; Salas, L.; Cullen, D.; Vicuna, R. Properties of laccase isoenzymes produced by the basidiomycete Ceriporiopsis subvermispora (1995), Biotechnol. Appl. Biochem., 21, 323-333.
[Bertrand 2002] Bertrand, T.; Jolivalt, C.; Briozzo, P.; Caminade, E.; Joly, N.; Madzak, C.; Mougin, C. Crystal structure of a four-copper laccase complexed with an arylamine: insights into substrate recognition and correlation with kinetics (2002), Biochemistry, 41, 7325-7333.
[Johannes 2000] Johannes, C.; Majcherczyk, A. Laccase activity tests and laccase inhibitors (2000), J. Biotechnol., 78, 193-199.
[Roy-Arcand 1991] Roy-Arcand, L.; Archibald, F.S. Direct dechlorination of chlorophenolic compounds by laccases from Trametes (Coriolus) versicolor (1991), Enzyme Microb. Technol., 13, 194-201.
[Bailey 2004] Bailey, M.R.; Woodard, S.L.; Callaway, E.; Beifuss, K.; Magallanes-Lundback, M.; Lane, J.R.; Horn, M.E.; Mallubhotla, H.; Delaney, D.D.; Ward, M.; Van Gastel, F.; Howard, J.A.; Hood, E.E. Improved recovery of active recombinant laccase from maize seed (2004), Appl. Microbiol. Biotechnol., 63, 390-397.
[Sulistyaningdyah 2004] Sulistyaningdyah, W.T.; Ogawa, J.; Tanaka, H.; Maeda, C.; Shimizu, S. Characterization of alkaliphilic laccase activity in the culture supernatant of Myrothecium verrucaria 24G-4 in comparison with bilirubin oxidase (2004), FEMS Microbiol. Lett., 230, 209-214.
[Piontek 2002] Piontek, K.; Antorini, M.; Choinowski, T. Crystal structure of a laccase from the fungus Trametes versicolor at 1.90-A resolution containing a full complement of coppers (2002), J. Biol. Chem., 277, 37663-37669.
[Lorenzo 2005] Lorenzo, M.; Moldes, D.; Rodriguez Couto, S.; Sanroman, M.A. Inhibition of laccase activity from Trametes versicolor by heavy metals and organic compounds (2005), Chemosphere, 60, 1124-1128.
[Necochea 2005] Necochea, R.; Valderrama, B.; Diaz-Sandoval, S.; Folch-Mallol, J.L.; Vazquez-Duhalt, R.; Iturriaga, G. Phylogenetic and biochemical characterisation of a recombinant laccase from Trametes versicolor (2005), FEMS Microbiol. Lett., 244, 235-241.
[Delanoy 2005] Delanoy, G.; Li, Q.; Yu, J. Activity and stability of laccase in conjugation with chitosan (2005), Int. J. Biol. Macromol., 35, 89-95.
[Han 2005] Han, M.J.; Han, M.J.; Choi, H.T.; Song, H.G. Purification and characterization of laccase from the white rot fungus Trametes versicolor (2005), J. Microbiol., 43, 555-560.
[Madzak 2006] Madzak, C.; Mimmi, M.C.; Caminade, E.; Brault, A.; Baumberger, S.; Briozzo, P.; Mougin, C.; Jolivalt, C. Shifting the optimal pH of activity for a laccase from the fungus Trametes versicolor by structure-based mutagenesis (2006), Protein Eng. Des. Sel., 19, 77-84.
[Koschorreck 2008b] Koschorreck, K.; Richter, S.M.; Swierczek, A.; Beifuss, U.; Schmid, R.D.; Urlacher, V.B. Comparative characterization of four laccases from Trametes versicolor concerning phenolic C-C coupling and oxidation of PAHs (2008), Arch. Biochem. Biophys., 474, 213-219.
[Kurniawati 2008] Kurniawati, S.; Nicell, J.A. Characterization of Trametes versicolor laccase for the transformation of aqueous phenol (2008), Biores. Technol., 99, 7825-7834.
[Guo 2008] Guo, M.; Lu, F.; Liu, M.; Li, T.; Pu, J.; Wang, N.; Liang, P.; Zhang, C. Purification of recombinant laccase from Trametes versicolor in Pichia methanolica and its use for the decolorization of anthraquinone dye (2008), Biotechnol. Lett., 30, 2091-2096.
[Mishra 2009] Mishra, A.; Kumar, S. Kinetic studies of laccase enzyme of Coriolus versicolor MTCC 138 in an inexpensive culture medium (2009), Biochem. Eng. J., 46, 252-256.
[Erden 2009] Erden, E.; Cigdem Ucar, M.; Gezer, T.; Pazarlioglu, N. Screening for ligninolytic enzymes from autochthonous fungi and applications for decolorization of Remazole Marine Blue (2009), Braz. J. Microbiol., 40, 346-353.
[Frasconi 2010] Frasconi, M.; Favero, G.; Boer, H.; Koivula, A.; Mazzei, F. Kinetic and biochemical properties of high and low redox potential laccases from fungal and plant origin (2010), Biochim. Biophys. Acta, 1804, 899-908.
[Li 2014] Li, Q.; Pei, J.; Zhao, L.; Xie, J.; Cao, F.; Wang, G. Overexpression and characterization of laccase from Trametes versicolor in Pichia pastoris (2014), Appl. Biochem. Microbiol., 50, 140-147 .
[Sarika 2016] Sarika, C.; Rekha, K.; Narasimha Murthy, B. Immobilized laccase-based biosensor for the detection of disubstituted methyl and methoxy phenols - application of Box-Behnken design with response surface methodology for modeling and optimization of performance parameters (2016), Artif. Cells Nanomed. Biotechnol., 44, 1741-1752 .
[Martinez-Morales 2015] Martinez-Morales, F.; Bertrand, B.; Pasion Nava, A.A.; Tinoco, R.; Acosta-Urdapilleta, L.; Trejo-Hernandez, M.R. Production, purification and biochemical characterization of two laccase isoforms produced by Trametes versicolor grown on oak sawdust (2015), Biotechnol. Lett., 37, 391-396 .
[Bertrand 2015] Bertrand, B.; Marti­nez-Morales, F.; Tinoco-Valencia, R.; Rojas, S.; Acosta-Urdapilleta, L.; Trejo-Hernandez, M. Biochemical and molecular characterization of laccase isoforms produced by the white-rot fungus Trametes versicolor under submerged culture conditions (2015), J. Mol. Catal. B, 122, 339-347 .
[BRENDA reference 763986] BRENDA reference 763986 
[Stanzione 2020] Stanzione, I.; Pezzella, C.; Giardina, P.; Sannia, G.; Piscitelli, A. Beyond natural laccases extension of their potential applications by protein engineering (2020), Appl. Microbiol. Biotechnol., 104, 915-924 .
[Li 2021] Li, M.; Liu, L.; Kermasha, S.; Karboune, S. Laccase-catalyzed oxidative cross-linking of tyrosine and potato patatin- and lysozyme-derived peptides Molecular and kinetic study (2021), Enzyme Microb. Technol., 143, 109694 .